Reaction class: C1x-C1y:*-C1z:C1y+C1y-C1y+C4a; C1y-C4a:C1z-*:C1x+O1a-C1y+O4a; C1z-C1z:C1y+*-*+C1y:C1x+C1x+C1y-C1x+C1x+C1y
KEGG reaction class RC01622 (atom-type changes at the reaction centre, the different atoms and the matched atoms)

[Substrate-product pairs]
- Gibberellin A12 aldehyde / ent-7alpha-Hydroxykaur-16-en-19-oic acid

[Reactions]
- ent-7alpha-Hydroxykaur-16-en-19-oic acid + [Reduced NADPH---hemoprotein reductase] + Oxygen <=> Gibberellin A12 aldehyde + [Oxidized NADPH---hemoprotein reductase] + 2 H2O (R06295)

[Pathways]
- Diterpenoid biosynthesis (rn00904)
- Metabolic pathways (rn01100)
- Biosynthesis of secondary metabolites (rn01110)

[Orthologs]
- ent-kaurenoic acid monooxygenase [EC:1.14.14.107] (K04123)
- cytochrome P450 monooxygenase 1 (K12917)
